Regulated entity: IFTAP
Type: protein
Organism: Homo sapiens
Identifier: Q86VG3
Protein name: Intraflagellar transport-associated protein

Curated causal relations that act on it:
- Non-structural protein 10 (Replicase polyprotein 1ab, Severe acute respiratory syndrome-related coronavirus) acts, with unknown effect, on IFTAP by binding.
  Evidence (PMID 18433331; Saccharomyces cerevisiae): In our previous work, we isolated a gene from a cDNA library of human embryo lung tissue, which en- coded a novel protein that specifically interacted with nsp-10 of SARS-CoV in a yeast trap experiment. Since nsp- 10 of SARS-CoV is involved in viral genomic replica- tion and was observed to interact with ATF5, the cellular initiation factor of the RNA pol II complex (13), we in- ferred that HEPIS may also be involved in cellular gene transcription. Therefore, the significance of HEPIS ex- pression in cells needed to be further investigated. The work we describe here suggests that HEPIS represses cel- lular transcription initiation through interaction with a component of the RNA pol II complex